Organism: Homo sapiens
Source: PhosphoSitePlus regulatory sites

Modified sites with a known effect (2):
- K515 ubiquitylation: FSRLTPFkK______ | function: protein degradation | note: regulates gephyrin clustering and dendritic arborization | PMID 29069083
- K516 ubiquitylation: SRLTPFKk_______ | function: protein degradation | note: regulates gephyrin clustering and dendritic arborization | PMID 29069083

Protein: ARHGEF9 (Cdc42 guanine nucleotide exchange factor 9)
Protein type: GAP; GAP, Rac/Rho
UniProt: O43307
